Curated chemical-gene interactions, Comparative Toxicogenomics Database
Organism: Rattus norvegicus

Interactions in context:
- the compound inhibits the reaction [SLC22A1 protein results in increased uptake of 1-Methyl-4-phenylpyridinium] (PMID 16142924)

Compound: tetrapentylammonium (MeSH C027435)
